Pathway figure: Comparative Transcriptome Analysis in the Hepatopancreas Tissue of Pacific White Shrimp Litopenaeus vannamei Fed Different Lipid Sources at Low Salinity
Paper: Comparative Transcriptome Analysis in the Hepatopancreas Tissue of Pacific White Shrimp Litopenaeus vannamei Fed Different Lipid Sources at Low Salinity. Ke Chen, et al. PLoS One. 2015;10(12):e0144889. PMC4686024, F10
Text mining of the figure suggests these Homo sapiens genes: PLTP, LPL, MMP1, UCP1, ILK, UBC, AQP7

Caption: . Pathway of PPAR signaling pathway.
